Relations of Homo sapiens LINC02361 in Comparative Toxicogenomics Database, through Pathway Commons

LINC02361 is affected by sodium arsenite [PMID 29301061].